DUMP biosynthesis in Acidithiobacillus ferrooxidans (strain ATCC 53993 / BNL-5-31) (Leptospirillum ferrooxidans (ATCC 53993))

Class: Pyrimidine metabolism

Sub-pathway: dUMP from dCTP (dUTP route)
Step 1 of 2: dCTP deaminase, gene dcd (Lferr_2286), UniProt B5EN98, EC 3.5.4.13
  dCTP + H2O + H(+) = dUTP + NH4(+) [RHEA:22680]
  Function: Catalyzes the deamination of dCTP to dUTP.
  Evidence for the pathway: by sequence model
